Glc-alpha-(1,4)-GlcA-beta-(1,2)-D-Man-alpha-(1,3)-D-Glc-beta-(1,4)-Glc-alpha-1-diphosphoundecaprenol (cpd23578) in ModelSEED biochemistry

formula C85H137O33P2, charge -3, mass 1750.0; SMILES C/C=C(/C)CC/C=C(/C)CC/C=C(/C)CC/C=C(/C)CC/C=C(/C)CC/C=C(/C)CC/C=C(/C)CC/C=C(/C)CC/C=C(\C)CC/C=C(\C)CC/C=C(\C)COP(=O)([O-])OP(=O)([O-])O[C@H]1O[C@H](CO)[C@@H](O[C@@H]2O[C@H](CO)[C@@H](O)[C@H](O[C@H]3O[C@H](CO)[C@@H](O)[C@H](O)[C@@H]3O[C@@H]3O[C@H](C(=O)[O-])[C@@H](O[C@H]4O[C@H](CO)[C@@H](O)[C@H](O)[C@H]4O)[C@H](O)[C@H]3O)[C@H]2O)[C@H](O)[C@H]1O; InChIKey KLZCREFEFYCDEX-WNEDXFQQSA-K

Synonyms: alpha-D-Glc-(1->4)-beta-D-GlcA-(1->2)-alpha-D-Man-(1->3)-beta-D-Glc-(1->4)-alpha-D-Glc-PP-Und; alpha-D-glucosyl-(1,2)-beta-D-glucuronate-(1,2)-alpha-D-mannosyl-(1,3)-beta-D-glucosyl-(1,4)-alpha-D-glucosyl-1-diphosphoundecaprenol; alpha-D-glucosyl-(1,2)-beta-D-glucuronate-(1,2)-alpha-D-mannosyl-(1,3)-beta-D-glucosyl-(1,4)-alpha-D-glucosyl-diphosphoundecaprenol

MetaCyc CPD-12784

Formed in:
- GlcA-beta-(1,2)-D-Man-alpha-(1,3)-D-Glc-beta-(1,4)-Glc-alpha-1-diphosphoundecaprenol + UDP-GLUCOSE <=> UDP + H+ + Glc-alpha-(1,4)-GlcA-beta-(1,2)-D-Man-alpha-(1,3)-D-Glc-beta-(1,4)-Glc-alpha-1-diphosphoundecaprenol (rxn22154)
- UDP-glucose + GlcA-beta-(1,2)-D-Man-alpha-(1,3)-D-Glc-beta-(1,4)-Glc-alpha-1-diphosphoundecaprenol <=> UDP + H+ + Glc-alpha-(1,4)-GlcA-beta-(1,2)-D-Man-alpha-(1,3)-D-Glc-beta-(1,4)-Glc-alpha-1-diphosphoundecaprenol (rxn37095)
Consumed in:
- Glc-alpha-(1,4)-GlcA-beta-(1,2)-D-Man-alpha-(1,3)-D-Glc-beta-(1,4)-Glc-alpha-1-diphosphoundecaprenol + UDP-GLUCOSE <=> UDP + H+ + Glc-beta-(1,6)-Glc-alpha-(1,4)-GlcA-beta-(1,2)-D-Man-alpha-(1,3)-D-Glc-beta-(1,4)-Glc-alpha-1-diphosphoundecaprenol (rxn22156)
- UDP-glucose + Glc-alpha-(1,4)-GlcA-beta-(1,2)-D-Man-alpha-(1,3)-D-Glc-beta-(1,4)-Glc-alpha-1-diphosphoundecaprenol <=> UDP + H+ + Glc-beta-(1,6)-Glc-alpha-(1,4)-GlcA-beta-(1,2)-D-Man-alpha-(1,3)-D-Glc-beta-(1,4)-Glc-alpha-1-diphosphoundecaprenol (rxn37096)